Arhgap6 (MGI:MGI:1196332)
GO-CAM causal activity model. Organism: Mus musculus.

Annotated activities:
- Arhgap6 has GTPase activator activity [direct assay: PMID 10699171, PMID 25211221]
- Arhgap6 acts causally upstream of or within regulation of GTPase activity [direct assay: PMID 10699171]
- Arhgap6 acts causally upstream of or within focal adhesion assembly [direct assay: PMID 10699171]
- Arhgap6 acts causally upstream of or within actin filament organization [direct assay: PMID 10699171]
Other statements:
- Arhgap6 (located in actin cytoskeleton) [direct assay: PMID 10699171]